POP4 (processing of precursor 4, ribonuclease P/MRP subunit (S. cerevisiae))
Signalling relations curated in SPIKE. Organism: Homo sapiens.

Upstream: ATR regulates (effect not stated) POP4 by phosphorylation. Stokes et al (Comb Lab) [Stokes 2007, PMID 18077418]
Upstream: ATM regulates (effect not stated) POP4 by phosphorylation [Matsuoka 2007, PMID 17525332]
Interacts with: POP5 (IP) [PMID 15096576, 16189514]; POP4 [PMID 15096576]; POP4 [PMID 15096576]; RPP38 (IP) [PMID 16189514]; RPP14 (Y2H) [PMID 17145710]; POP1 (IP) [PMID 15096576, 16189514]; RPP25 (Y2H) [PMID 17145710]